Type: natural product

Targets:
1. A1 receptor [Adora1] (antagonist; pKi 4.9; rat; PMID 8691424)
2. A2A receptor [ADORA2A] (antagonist; pKi 4.8; human; PMID 8691424)

Ligand: morin